Reaction: 2 a reduced ferredoxin [iron-sulfur] cluster (MNXM169) + 2 H(+) (MNXM1) + 1-18:2-2-16:1-monogalactosyldiacylglycerol (MNXM6593) + O2 (MNXM735438) = 2 an oxidized ferredoxin [iron-sulfur] cluster (MNXM178) + (2S)-1-O-(7Z,10Z)-hexadecadienoyl-2-O-linoleoyl-3-O-beta-D-galactopyranosyl-sn-glycerol (MNXM6594) + 2 H2O (WATER)
Mass and charge balanced.
Compounds:
- a reduced ferredoxin [iron-sulfur] cluster (MNXM169; metacycM:Reduced-ferredoxins), Fe2S2*8, charge 1, SMILES [*][*][Fe+2]1([*][*])[S-2][Fe+3]([*][*])([*][*])[S-2]1
- H(+) (MNXM1; mnx:PROTON), H, charge 1, SMILES [H+]
- 1-18:2-2-16:1-monogalactosyldiacylglycerol (MNXM6593; metacycM:CPD-8075), C43H76O10, charge 0, SMILES CCCCC/C=C\C/C=C/CCCCCCCC(=O)OC[C@H](CO[C@@H]1O[C@H](CO)[C@H](O)[C@H](O)[C@H]1O)OC(=O)CCCCC/C=C\CCCCCCCC
- O2 (MNXM735438; chebi:15379), O2, charge 0, SMILES O=O
- an oxidized ferredoxin [iron-sulfur] cluster (MNXM178; metacycM:Oxidized-ferredoxins), Fe2S2*8, charge 2, SMILES [*][*][Fe+3]1([*][*])[S-2][Fe+3]([*][*])([*][*])[S-2]1
- (2S)-1-O-(7Z,10Z)-hexadecadienoyl-2-O-linoleoyl-3-O-beta-D-galactopyranosyl-sn-glycerol (MNXM6594; chebi:83006), C43H74O10, charge 0, SMILES CCCCC/C=C\C/C=C\CCCCCCCC(=O)OC[C@H](CO[C@@H]1O[C@H](CO)[C@H](O)[C@H](O)[C@H]1O)OC(=O)CCCCC/C=C\C/C=C\CCCCC
- H2O (WATER; mnx:WATER), H2O, charge 0, SMILES [H]O[H]

The same reaction in each source database:
- MetaCyc: 1-18:2-2-16:1-monogalactosyldiacylglycerol + dioxygen + 2 a reduced ferredoxin [iron-sulfur] cluster + 2 H+ => 1-18:2-2-16:2-monogalactosyldiacylglycerol + 2 H2O + 2 an oxidized ferredoxin [iron-sulfur] cluster

Names: acyl-lipid (n+3)-(Z)-desaturase (ferredoxin)
EC numbers: 1.14.19.23 (acyl-lipid (n+3)-(Z)-desaturase (ferredoxin))
Source identifiers: MetaCyc RXN-8305
MetaNetX MNXR122242
